Reaction: 1,2-Diacyl-sn-glycerol(20:5(5Z,8Z,11Z,14Z,17Z)/20:5(5Z,8Z,11Z,14Z,17Z)) + Phosphatidylethanolamine(18:1(9Z)/16:0) = Triacylglycerol (20:5(5Z,8Z,11Z,14Z,17Z)/20:5(5Z,8Z,11Z,14Z,17Z)/16:0) + 1-Oleoylglycerophosphoethanolamine (Delta 9)
Not balanced or not checked.

The same reaction in each source database:
- BiGG: 1-Acyl-sn-glycero-3-phosphoethanolamine (n-C18:1) + Triacylglycerol (20:5(5Z,8Z,11Z,14Z,17Z)/20:5(5Z,8Z,11Z,14Z,17Z)/16:0) = 1,2-Diacyl-sn-glycerol(20:5(5Z,8Z,11Z,14Z,17Z)/20:5(5Z,8Z,11Z,14Z,17Z)) + Phosphatidylethanolamine(18:1(9Z)/16:0)

Names: Phospholipid: diacylglycerol acyltransferase (20:5(5Z,8Z,11Z,14Z,17Z)/20:5(5Z,8Z,11Z,14Z,17Z)/16:0)

Source identifiers: BiGG PLDAGAT_EPA_EPA_PALM_PE_13_c
MetaNetX MNXR161175
